# nucleoside kinase
KEGG ortholog K22026
EC: 2.7.1.73, 2.7.1.213, 2.7.1.-

## Reactions catalysed
* ATP + Cytidine <=> ADP + CMP (R00513)
* ATP + Inosine <=> ADP + IMP (R01131)
* ATP + Guanosine <=> ADP + GMP (R01228)

## Pathways
* Purine metabolism (map00230)
* Pyrimidine metabolism (map00240)
* Metabolic pathways (map01100)
* Nucleotide metabolism (map01232)

## Functional classification
* Enzymes > 2. Transferases > 2.7  Transferring phosphorus-containing groups > 2.7.1  Phosphotransferases with an alcohol group as acceptor > 2.7.1.73  inosine kinase
* Enzymes > 2. Transferases > 2.7  Transferring phosphorus-containing groups > 2.7.1  Phosphotransferases with an alcohol group as acceptor > 2.7.1.213  cytidine kinase

## Cross-references
* COG: COG0524
* GO: 0008906 0043771

## References
* Hansen T et al. The phosphofructokinase-B (MJ0406) from Methanocaldococcus jannaschii represents a nucleoside kinase with a broad substrate specificity. Extremophiles 11:105-14 (2007) doi:10.1007/s00792-006-0018-1
